EC 3.4.22.61: caspase-8 (BRENDA) (part 7 of 9)
Reaction: strict requirement for Asp at position P1 and has a preferred cleavage sequence of (Leu/Asp/Val)-Glu-Thr-Asp-/-(Gly/Ser/Ala)

Source tissue (continued):
- digestive gland (highest expression); Mytilus galloprovincialis [Zhang 2014]
- DLD-1 cell; Homo sapiens [Gallego 2011]
- embryo (casp8 is maternally expressed, and transcripts continue to be present throughout embryogenesis and into larval stages); Danio rerio [Sakata 2007]
- embryo (caspase-8 is developmentally regulated, expression level at 9.5 days is approximately twofold higher than at 17.5 days); Mus musculus [Sakamaki 1998]
- endothelial cell; Homo sapiens [Albrecht 2009]
- endothelial cell (of the heart and vascular system); Mus musculus [van Raam 2012]
- endothelial progenitor cell; Homo sapiens [Alam 2009]
- epithelial cell; Homo sapiens [Anathy 2009]
- fetus; Rattus norvegicus [Barca 2010]
- fibroblast; Homo sapiens [Ghavami 2010]
- fibroblast (rheumatoid synovial); Homo sapiens [Garcia 2009]
- fibrosarcoma cell; Mus musculus [O'Donnell 2011]
- gastric adenocarcinoma cell; Homo sapiens [Chattopadhyay 2010]
- gastric cell line (OCUM-2M, OCUM-1, OCUM-8, OCUM-9, NUGC3, NIGC4, MKN45, MKN74, FU97, MKN7); Homo sapiens [Kanehara 2005]
- gill (high expression); Mytilus galloprovincialis [Zhang 2014]
- gingival epithelium; Homo sapiens [Calenic 2010]
- glioblastoma cell line (NCH421K_SCG, NCH441_SCG, NCH421K_NSCG); Homo sapiens [Capper 2009]
- glioblastoma cell line (NCH441_SCG, NCH421K_SCG, NCH421K_NSCG); Homo sapiens [Capper 2009]
- glioma cell; Homo sapiens [Afshar 2006]
- glioma cell (stem-cell-like and non-stem-cell-like glioma cell); Homo sapiens [Capper 2009]
- glioma cell (stem-cell-like glioma cell, low enzyme expression levels due to hypermethylation of the CASP8 promoter, also expressed in non-stem-like glioma cell); Homo sapiens [Capper 2009]
- gonad (high expression); Mytilus coruscus [Zhang 2014]
- H4-C99 cell; Homo sapiens [Chae 2010]
- H9 cell; Homo sapiens [Medema 1997]
- HCT-116 cell; Homo sapiens [Hu 2009, Huang 2016]
- heart; Mus musculus, Rattus norvegicus [Sakamaki 1998, Zhu 2006, An 2009, van Raam 2012]
- heart (caspase-8 activity is similar in healthy and myocardial ischemic hearts); Mus musculus [French 2009]
- HEK-293 cell; Homo sapiens [Ng 1997, Takahashi 2006, Cagnol 2010, O'Donnell 2011]
- HeLa cell; Homo sapiens [Li 1998, Grisendi 2010, Boehme 2010, Cagnol 2010, Darvas 2010, Kober 2011, Wu 2011, Edelmann 2011, Akagi 2011]
- hemocyte; Mytilus galloprovincialis, Mytilus coruscus [Zhang 2014]
- HEP-3B cell; Homo sapiens [Beurel 2009, Guicciardi 2011]
- HEP-3B cell (caspase-8 is the most important factor that controls interferon and 5-fluorouracil-induced apoptosis in hepatoma cell lines); Homo sapiens [Koike 2006]
- Hep-G2 cell; Homo sapiens [Beurel 2009]
- Hep-G2 cell (caspase-8 can be involved in the control of IkappaBalpha level. In addition, the activation of caspase-8 can exert, at least in the first phase of treatment with bortezomib, a protective effect in HepG2 cells, favouring the activation of the survival factor NF-kappaB); Homo sapiens [Calvaruso 2006]
- Hep-G2 cell (caspase-8 is the most important factor that controls interferon and 5-fluorouracil-induced apoptosis in hepatoma cell lines); Homo sapiens [Koike 2006]
- Hepa-1c1c7 cell; Mus musculus [Fan 2009]
- hepatocellular carcinoma cell; Homo sapiens [Guicciardi 2011]
- hepatocyte; Rattus norvegicus, Homo sapiens, Mus musculus [Reinehr 2008, Beurel 2009, Jin 2009, Guerleyen 2009]
- hepatocyte (caspase-8 deficiency in hepatocytes facilitates infection of the liver by Listeria monocytogenes, attenuates the hepatocyte proliferation wave during the first 48 hours after partial hepatectomy and, depending on the genetic background of the mice, prompts a chronic inflammatory response to the hepatectomy, as a result of which the proliferation of hepatocytes, although initially suppressed, might later be persistently enhanced, resulting in significant hepatomegaly); Mus musculus [Ben Moshe 2007]
- hepatoma cell; Homo sapiens [Su 2006, Beurel 2009, Cho 2010]
- hepatoma HLE cell (caspase-8 is the most important factor that controls interferon and 5-fluorouracil-induced apoptosis in hepatoma cell lines); Homo sapiens [Koike 2006]
- HL-60 cell; Homo sapiens [Ceron 2010, Saavedra 2019]
- HMC-1 cell; Homo sapiens [Jenkins 2004]
- HSC-2 cell (a oral squamous cell carcinoma cell line); Homo sapiens [Ideo 2009]
- HSC-4 cell (a oral squamous cell carcinoma cell line); Homo sapiens [Ideo 2009]
- HuH-6 cell; Homo sapiens [Beurel 2009]
- Huh-7 cell; Homo sapiens [Guicciardi 2011]
- Huh-7 cell (Huh7 hepatoma cell); Homo sapiens [Liedtke 2006]
- Huh-7 cell (caspase-8 is the most important factor that controls interferon and 5-fluorouracil-induced apoptosis in hepatoma cell lines); Homo sapiens [Koike 2006]
- HUT78 cell; Homo sapiens [Medema 1997]
- IM-9 cell (express low levels of caspase-8); Homo sapiens [Balsas 2009]
- J-774A.1 cell; Mus musculus [Jin 2009]
- JAR cell; Homo sapiens [Chen 2009b]
- jejunum (immunohistochemical determination of active caspases); Mus musculus [Johnke 2009]
- JURKAT cell; Homo sapiens [Li 1998, Boatright 2004, Bidere 2006, Inoue 2009, Kadohara 2009, Gajate 2009, Edelmann 2011, Akagi 2011, O'Donnell 2011]
- K-562 cell; Homo sapiens [Chen 2009a, Saavedra 2019]
- K-562R cell (STI571-resistant cells); Mus musculus [Calafat 2009]
- KB cell; Homo sapiens [Chen 2009d]
- kidney (expression at high level); Mus musculus [Sakamaki 1998]
- L-929 cell; Mus musculus [O'Donnell 2011]
- L-929 cell (L929 fibroblastic cell); Mus musculus [Yu 2004]
- L-929 cell (fibroblastoid cell line); Mus musculus [Medema 1997]
- LAMA-84 cell; Mus musculus [Calafat 2009]
- larva (casp8 is maternally expressed, and transcripts continue to be present throughout embryogenesis and into larval stages); Danio rerio [Sakata 2007]
- leukemia cell; Homo sapiens [Gajate 2009]
- leukocyte; Homo sapiens [Himeji 2002, Carlucci 2009]
- Leydig cell tumor cell; Mus musculus [Jen 2009]
- liver; Mus musculus, Homo sapiens, Rattus norvegicus [Bae 2008, Esposti 2010, Bai 2010a]
- liver (caspase-8 transcripts are detected in liver after exposure to ammonia); Megalobrama amblycephala [Sun 2015]
- liver (expression at high level); Mus musculus [Sakamaki 1998]
- LM3 cell; Mus musculus [Cardenas 2009]
- lung; Homo sapiens, Rattus norvegicus [Anathy 2009, Delloye-Bourgeois 2009, Bai 2010a]
- lung (expression at high level); Mus musculus [Sakamaki 1998]
- lung adenocarcinoma cell; Homo sapiens [Goel 2009]
- lung carcinoma cell; Homo sapiens [Abe 2009]
- lymphocyte; Homo sapiens, Mus musculus [Chun 2002, van Raam 2012]
- M14 cell; Homo sapiens [Chen 2009c]
- MA-10 cell; Mus musculus [Jen 2009]
- MACL-1 cell; Homo sapiens [Bertollo 2010]
- macrophage; Homo sapiens [Danelishvili 2010]
- macrophage (peritoneal); Mus musculus, Homo sapiens [Jin 2009]
- Mahlavu cell; Homo sapiens [Beurel 2009]
- mammary adenocarcinoma cell; Mus musculus [Cardenas 2009]
- mantle (highest expression); Mytilus coruscus [Zhang 2014]
- mantle cell lymphoma cell; Homo sapiens [Fuchs 2009]
- MCF-7 cell; Homo sapiens [Bonofiglio 2009, Inoue 2009, Bijangi-Vishehsaraei 2010, Li 2012]
- MCF-7 cell (MCF7 A/Z breast adenocarcinoma cell defective for nuclear factor kappa-B activation); Homo sapiens [Benoit 2004]
- MDA-MB-231 cell; Homo sapiens [Bonofiglio 2009, Bertollo 2010]
- MDA-MB-231 cell (invasive breast cancer cell line); Homo sapiens [Cheah 2009]
- MDA-MB-453 cell; Homo sapiens [Choi 2009]
- MDCK cell; Canis lupus familiaris [Chen 2010b]
- MEF cell; Mus musculus [Helfer 2006]
- melanoma cell (expression patterns of the major caspases, CASP3, 6, 7, 8, 9, and 10, and inhibitor of apoptosis proteins, survivin, CIAP1, CIAP2, XIAP, and livin, overview); Homo sapiens [Chen 2009c]
- MGSO-3 cell; Homo sapiens [Bertollo 2010]
- MOLT-3 cell; Homo sapiens [Saavedra 2019]
- monocyte; Mus musculus [van Raam 2012]
- mucosal melanoma cell (expression patterns of the major caspases, CASP3, 6, 7, 8, 9, and 10, and inhibitor of apoptosis proteins, survivin, CIAP1, CIAP2, XIAP, and livin, overview); Homo sapiens [Chen 2009c]
- multiple myeloma cell; Homo sapiens [Balsas 2009, Fuchs 2009, Chauhan 2010]
- myocyte (adult ventricular myocyte); Rattus norvegicus [Zhu 2006]
- myotube; Mus musculus [Eley 2010]
- Mz-ChA-1 cell; Homo sapiens [Guicciardi 2011]
- NALM-6 cell; Homo sapiens [Saavedra 2019]
- NB7 cell (caspase-8 interacts with the p85 subunit of phosphatidylinositol 3-kinase to regulate cell adhesion and motility); Homo sapiens [Senft 2007]
- NCI-H358 cell; Homo sapiens [Delloye-Bourgeois 2009]
- NCI-H596 cell; Homo sapiens [Abe 2009]
- neuroblastoma cell; Homo sapiens [Kamimatsuse 2009]
- neuron; Homo sapiens [Ho 2009]
- neutrophil; Homo sapiens [Binet 2010, Aoyama 2010]
- NIH-3T3 cell; Mus musculus [Barry 2010]
- non-small cell lung cancer cell; Homo sapiens [Goel 2009, Delloye-Bourgeois 2009]
- OECM-1 cell; Homo sapiens [Chen 2009d]
- oocyte; Mus musculus [Papandile 2004]
- osteosarcoma cell; Homo sapiens [Cagnol 2010]
- PANC-1 cell; Homo sapiens [Huang 2009]
- pancreatic beta cell (Casp8 is essential for beta-cell apoptosis in type 1 and type 2 diabetes models and in regulating beta-cell mass and insulin secretion under physiological conditions); Mus musculus [Liadis 2007]
- pancreatic cancer cell; Homo sapiens [Huang 2009]
- parotid acinar cell; Mus musculus [Calafat 2009]
- parotid gland tumor cell; Homo sapiens [Giotakis 2010]
- PC3-MM2 cell; Homo sapiens [Chang 2010b]
- peripheral blood lymphocyte (caspase-8L is generated by the alternative splicing of human caspase-8); Homo sapiens [Himeji 2002]
- pituitary adenoma cell; Homo sapiens [Chen 2009d]
- PLC/PRF/5 cell (caspase-8 is the most important factor that controls interferon and 5-fluorouracil-induced apoptosis in hepatoma cell lines); Homo sapiens [Koike 2006]
- primary cell; Rattus norvegicus [Barca 2010]
- prostate cancer cell; Homo sapiens [Chang 2010b]
- respiratory smooth muscle; Homo sapiens [Ghavami 2010]
- rheumatoid arthritis fibroblast-like synoviocyte (activation of caspase-8 is essential for triggering resveratrol-induced apoptotic signalling via the involvement of the mitochondrial pathway in rheumatoid arthritis fibroblast-like synoviocytes. Resveratrol causes activation of caspase-8, which in turn results in modulation of mitochondrial apoptotic machinery to promote apoptosis of rheumatoid arthritis fibroblast-like synoviocytes); Homo sapiens [Byun 2008]
- SCC-25 cell; Homo sapiens [Chen 2009d]
- sciatic nerve (caspase-8 expression is increased in the orbito-frontal cortex 14 days after spared nerve injury of the sciatic nerve, prevented by ozone); Mus musculus [Fuccio 2009]
- semen; Homo sapiens [Wei 2015]
- SF-188 cell (increase in caspase-8 transcript levels and activity after irradiation); Homo sapiens [Afshar 2006]
- SH-SY5Y cell; Mus musculus, Homo sapiens [Couturier 2010, Apolloni 2010]
- SK-MEL-1 cell; Homo sapiens [Chen 2009c]
- SK-MEL-110 cell; Homo sapiens [Aguzzi 2010]
- SK-N-DZ cell; Homo sapiens [George 2010]
- SKW6.4 cell; Homo sapiens [Medema 1997]
- smooth muscle; Homo sapiens [Artwohl 2009]

References:
[Himeji 2002] Himeji, D.; Horiuchi, T.; Tsukamoto, H.; Hayashi, K.; Watanabe, T.; Harada, M. Characterization of caspase-8L: a novel isoform of caspase-8 that behaves as an inhibitor of the caspase cascade (2002), Blood, 99, 4070-4078.
[Ng 1997] Ng, F.W.H.; Nguyen, M.; Kwan, T.; Branton, P.E.; Nicholson, D.W.; Cromlish, J.A.; Shore, G.C. p28 Bap31, a Bcl-2/Bcl-XL- and procaspase-8-associated protein in the endoplasmic reticulum (1997), J. Cell Biol., 139, 327-338.
[Sakamaki 1998] Sakamaki, K.; Tsukumo, S.I.; Yonehara, S. Molecular cloning and characterization of mouse caspase-8 (1998), Eur. J. Biochem., 253, 399-405.
[Li 1998] Li, H.; Zhu, H.; Xu, C.J.; Yuan, J. Cleavage of BID by caspase 8 mediates the mitochondrial damage in the Fas pathway of apoptosis (1998), Cell, 94, 491-501.
[Medema 1997] Medema, J.P.; Scaffidi, C.; Kischkel, F.C.; Shevchenko, A.; Mann, M.; Krammer, P.H.; Peter, M.E. FLICE is activated by association with the CD95 death-inducing signaling complex (DISC) (1997), EMBO J., 16, 2794-2804.
[Chun 2002] Chun, H.J.; Zheng, L.; Ahman, M.; Wang, J.; Speirs, C.K.; Siegel, R.M.; Dale, J.K.; Puck, J.; Davis, J.; Hall, C.G.; Skoda-Smith, S.; Atkinson, T.P.; Straus, S.E.; Lenardo, M.J. Pleiotrophic defects in lamphocyte activation caused by caspase-8 mutations lead to human immunodeficiency (2002), Nature, 419, 395-399.
[Boatright 2004] Boatright, K.M.; Deis, C.; Denault, J.B.; Sutherlin, D.P.; Salvesen, G.S. Activiation of caspases-8 and -10 by FLIP L (2004), Biochem. J., 382, 651-657.
[Benoit 2004] Benoit, V.; Chariot, A.; Delacroix, L.; Deregowski, V.; Jacobs, N.; Merville, M.P.; Bours, V. Caspase-8-dependent HER-2 cleavage in response to tumor necrosis factor alpha stimulation is counteracted by nuclear factor kappaB through c-FLIP-L expression (2004), Cancer Res., 64, 2684-2691.
[Afshar 2006] Afshar, G.; Jelluma, N.; Yang, X.; Basila, D.; Arvold, N.D.; Karlsson, A.; Yount, G.L.; Dansen, T.B.; Koller, E.; Haas-Kogan, D.A. Radiation-induced caspase-8 mediates p53-independent apoptosis in glioma cells (2006), Cancer Res., 66, 4223-4232.
[Helfer 2006] Helfer, B.; Boswell, B.C.; Finlay, D.; Cipres, A.; Vuori, K.; Bong Kang, T.; Wallach, D.; Dorfleutner, A.; Lahti, J.M.; Flynn, D.C.; Frisch, S.M. Caspase-8 promotes cell motility and calpain activity under nonapoptotic conditions (2006), Cancer Res., 66, 4273-4278.
[Bidere 2006] Bidere, N.; Snow, A.L.; Sakai, K.; Zheng, L.; Lenardo, M.J. Caspase-8 Regulation by Direct Interaction with TRAF6 in T Cell Receptor-Induced NF-kappaB Activation (2006), Curr. Biol., 16, 1666-1671.
[Zhu 2006] Zhu, J.; Liu, M.; Kennedy, R.H.; Liu, S.J. TNF-alpha-induced impairment of mitochondrial integrity and apoptosis mediated by caspase-8 in adult ventricular myocytes (2006), Cytokine, 34, 96-105.
[Su 2006] Su, C.L.; Huang, L.L.; Huang, L.M.; Lee, J.C.; Lin, C.N.; Won, S.J. Caspase-8 acts as a key upstream executor of mitochondria during justicidin A-induced apoptosis in human hepatoma cells (2006), FEBS Lett., 580, 3185-3191.
[Jenkins 2004] Jenkins, C.E.; Swiatoniowski, A.; Issekutz, A.C.; Lin, T.J. Pseudomonas aeruginosa exotoxin A induces human mast cell apoptosis by a caspase-8 and -3-dependent mechanism (2004), J. Biol. Chem., 279, 37201-37207.
[Liedtke 2006] Liedtke, C.; Groeger, N.; Manns, M.P.; Trautwein, C. Interferon-alpha enhances TRAIL-mediated apoptosis by up-regulating caspase-8 transcription in human hepatoma cells (2006), J. Hepatol., 44, 342-349.
[Takahashi 2006] Takahashi, K.; Kawai, T.; Kumar, H.; Sato, S.; Yonehara, S.; Akira, S. Roles of caspase-8 and caspase-10 in innate immune responses to double-stranded RNA (2006), J. Immunol., 176, 4520-4524.
[Kanehara 2005] Kanehara, I.; Nakata, B.; Hirakawa, K. Caspase-8 is scarcely silenced and its activity is well correlated with the anticancer effect of tumor necrosis factor-related apoptosis-inducing ligand in gastric cancer cells (2005), Oncol. Rep., 14, 1249-1253.
[Yu 2004] Yu, L.; Alva, A.; Su, H.; Dutt, P.; Freundt, E.; Welsh, S.; Baehrecke, E.H.; Lenardo, M.J. Regulation of an ATG7-beclin 1 program of autophagic cell death by caspase-8 (2004), Science, 304, 1500-1502.
[Papandile 2004] Papandile, A.; Tyas, D.; OMalley, D.M.; Warner, C.M. Analysis of caspase-3, caspase-8 and caspase-9 enzymatic activities in mouse oocytes and zygotes (2004), Zygote, 12, 57-64.
[Senft 2007] Senft, J.; Helfer, B.; Frisch, S.M. Caspase-8 interacts with the p85 subunit of phosphatidylinositol 3-kinase to regulate cell adhesion and motility (2007), Cancer Res., 67, 11505-11509.
[Liadis 2007] Liadis, N.; Salmena, L.; Kwan, E.; Tajmir, P.; Schroer, S.A.; Radziszewska, A.; Li, X.; Sheu, L.; Eweida, M.; Xu, S.; Gaisano, H.Y.; Hakem, R.; Woo, M. Distinct in vivo roles of caspase-8 in beta-cells in physiological and diabetes models (2007), Diabetes, 56, 2302-2311.
[Sakata 2007] Sakata, S.; Yan, Y.; Satou, Y.; Momoi, A.; Ngo-Hazelett, P.; Nozaki, M.; Furutani-Seiki, M.; Postlethwait, J.H.; Yonehara, S.; Sakamaki, K. Conserved function of caspase-8 in apoptosis during bony fish evolution (2007), Gene, 396, 134-148.
[Ben Moshe 2007] Ben Moshe, T.; Barash, H.; Kang, T.B.; Kim, J.C.; Kovalenko, A.; Gross, E.; Schuchmann, M.; Abramovitch, R.; Galun, E.; Wallach, D. Role of caspase-8 in hepatocyte response to infection and injury in mice (2007), Hepatology, 45, 1014-1024.
[Bae 2008] Bae, S.; Ha, T.S.; Yoon, Y.; Lee, J.; Cha, H.J.; Yoo, H.; Choe, T.B.; Li, S.; Sohn, I.; Kim, J.Y.; Kim, C.S.; Jin, H.O.; Lee, H.C.; Park, I.C.; Kim, C.S.; Jin, Y.W.; Ahn, S.K. Genome-wide screening and identification of novel proteolytic cleavage targets of caspase-8 and -10 in vitro (2008), Int. J. Mol. Med., 21, 381-386.
[Koike 2006] Koike, K.; Takaki, A.; Tatsukawa, M.; Suzuki, M.; Shiraha, H.; Iwasaki, Y.; Sakaguchi, K.; Shiratori, Y. Combination of 5-FU and IFNalpha enhances IFN signaling pathway and caspase-8 activity, resulting in marked apoptosis in hepatoma cell lines (2006), Int. J. Oncol., 29, 1253-1261.
[Reinehr 2008] Reinehr, R.; Sommerfeld, A.; Keitel, V.; Grether-Beck, S.; Hauessinger, D. Amplification of CD95 activation by caspase 8-induced endosomal acidification in rat hepatocytes (2008), J. Biol. Chem., 283, 2211-2222.
[Calvaruso 2006] Calvaruso, G.; Giuliano, M.; Portanova, P.; De Blasio, A.; Vento, R.; Tesoriere, G. Bortezomib induces in HepG2 cells IkappaBalpha degradation mediated by caspase-8 (2006), Mol. Cell. Biochem., 287, 13-19.
[Byun 2008] Byun, H.S.; Song, J.K.; Kim, Y.R.; Piao, L.; Won, M.; Park, K.A.; Choi, B.L.; Lee, H.; Hong, J.H.; Park, J.; Seok, J.H.; Lee, Y.J.; Kang, S.W.; Hur, G.M. Caspase-8 has an essential role in resveratrol-induced apoptosis of rheumatoid fibroblast-like synoviocytes (2008), Rheumatology, 47, 301-308.
[Capper 2009] Capper, D.; Gaiser, T.; Hartmann, C.; Habel, A.; Mueller, W.; Herold-Mende, C.; von Deimling, A.; Siegelin, M.D. Stem-cell-like glioma cells are resistant to TRAIL/Apo2L and exhibit down-regulation of caspase-8 by promoter methylation (2009), Acta Neuropathol., 117, 445-456.
[Fan 2009] Fan, J.P.; Kim, H.S.; Han, G.D. Induction of apoptosis by L-carnitine through regulation of two main pathways in Hepa1c1c 7 cells (2009), Amino Acids, 36, 365-372.
[Abe 2009] Abe, A.; Yamada, H. Harmol induces apoptosis by caspase-8 activation independently on Fas/Fas ligand interaction in human lung carcinoma H596 cells (2009), Anticancer Drugs, 20, 373-381.
[Johnke 2009] Johnke, R.M.; Smith, E.S.; Cariveau, M.J.; Evans, M.J.; Kilburn, J.M.; Bakken, N.T.; Nangami, G.N. Radioprotection of murine gastrointestinal epithelium by interleukin-1alpha involves down-regulation of the apoptotic response (2009), Anticancer Res., 28, 3601-3607.
[Cheah 2009] Cheah, Y.H.; Nordin, F.J.; Tee, T.T.; Azimahtol, H.L.; Abdullah, N.R.; Ismail, Z. Antiproliferative property and apoptotic effect of xanthorrhizol on MDA-MB-231 breast cancer cells (2009), Anticancer Res., 28, 3677-3689.
[Ideo 2009] Ideo, A.; Hashimoto, K.; Shimada, J.; Kawase, M.; Sakagami, H. Type of cell death induced by alpha-trifluoromethyl acyloins in oral squamous cell carcinoma (2009), Anticancer Res., 29, 175-181.
[Calafat 2009] Calafat, M.; Larocca, L.; Roca, V.; Hauk, V.; Pregi, N.; Nesse, A.; Perez Leiros, C. Vasoactive intestinal peptide inhibits tumor necrosis factor-alpha-induced apoptotic events in acinar cells from non-obese diabetic mice submandibular glands (2009), Arthritis Res. Ther., 11, R53.
[Artwohl 2009] Artwohl, M.; Lindenmair, A.; Roden, M.; Waldhaeusl, W.K.; Freudenthaler, A.; Klosner, G.; Ilhan, A.; Luger, A.; Baumgartner-Parzer, S.M. Fatty acids induce apoptosis in human smooth muscle cells depending on chain length, saturation, and duration of exposure (2009), Atherosclerosis, 202, 351-362.
[Beurel 2009] Beurel, E.; Blivet-Van Eggelpoel, M.J.; Kornprobst, M.; Moritz, S.; Delelo, R.; Paye, F.; Housset, C.; Desbois-Mouthon, C. Glycogen synthase kinase-3 inhibitors augment TRAIL-induced apoptotic death in human hepatoma cells (2009), Biochem. Pharmacol., 77, 54-65.
[Balsas 2009] Balsas, P.; Lopez-Royuela, N.; Galan-Malo, P.; Anel, A.; Marzo, I.; Naval, J. Cooperation between Apo2L/TRAIL and bortezomib in multiple myeloma apoptosis (2009), Biochem. Pharmacol., 77, 804-812.
[Chen 2009a] Chen, X.Y.; Yang, H.X.; Qu, S.F.; Liu, J.; Lv, P.; Xu, J.P.; Xu, K.S. Involvement of p38 and c-Jun N-terminal protein kinase in cardiotoxin III-induced apoptosis of K562 cells (2009), Biol. Pharm. Bull., 32, 583-588.
[Carlucci 2009] Carlucci, F.; Marinello, E.; Tommassini, V.; Pisano, B.; Rosi, F.; Tabucchi, A. A 57-gene expression signature in B-cell chronic lymphocytic leukemia (2009), Biomed. Pharmacother., 63, 663-671.
[Bonofiglio 2009] Bonofiglio, D.; Gabriele, S.; Aquila, S.; Qi, H.; Belmonte, M.; Catalano, S.; Ando, S. Peroxisome proliferator-activated receptor gamma activates fas ligand gene promoter inducing apoptosis in human breast cancer cells (2009), Breast Cancer Res. Treat., 113, 423-434.
[Fuchs 2009] Fuchs, O.; Provaznikova, D.; Marinov, I.; Kuzelova, K.; Spicka, I. Antiproliferative and proapoptotic effects of proteasome inhibitors and their combination with histone deacetylase inhibitors on leukemia cells (2009), Cardiovasc. Hematol. Disord. Drug Targets, 9, 62-77.
[Inoue 2009] Inoue, S.; Browne, G.; Melino, G.; Cohen, G.M. Ordering of caspases in cells undergoing apoptosis by the intrinsic pathway (2009), Cell Death Differ., 16, 1053-1061.
[Choi 2009] Choi, E.J.; Ahn, W.S.; Bae, S.M. Equol induces apoptosis through cytochrome c-mediated caspases cascade in human breast cancer MDA-MB-453 cells (2009), Chem. Biol. Interact., 177, 7-11.
[Goel 2009] Goel, A.; Prasad, A.K.; Parmar, V.S.; Ghosh, B.; Saini, N. Apoptogenic effect of 7,8-diacetoxy-4-methylcoumarin and 7,8-diacetoxy-4-methylthiocoumarin in human lung adenocarcinoma cell line: role of NF-kappaB, Akt, ROS and MAP kinase pathway (2009), Chem. Biol. Interact., 179, 363-374.
[Huang 2009] Huang, S.; Okumura, K.; Sinicrope, F.A. BH3 mimetic obatoclax enhances TRAIL-mediated apoptosis in human pancreatic cancer cells (2009), Clin. Cancer Res., 15, 150-159.
[Chen 2009b] Chen, Y.X.; Lv, W.G.; Chen, H.Z.; Ye, F.; Xie, X. Methotrexate induces apoptosis of human choriocarcinoma cell line JAR via a mitochondrial pathway (2009), Eur. J. Obstet. Gynecol. Reprod. Biol., 143, 107-111.
[Fuccio 2009] Fuccio, C.; Luongo, C.; Capodanno, P.; Giordano, C.; Scafuro, M.A.; Siniscalco, D.; Lettieri, B.; Rossi, F.; Maione, S.; Berrino, L. A single subcutaneous injection of ozone prevents allodynia and decreases the over-expression of pro-inflammatory caspases in the orbito-frontal cortex of neuropathic mice (2009), Eur. J. Pharmacol., 603, 42-49.
[Jen 2009] Jen, C.Y.; Lin, C.Y.; Leu, S.F.; Huang, B.M. Cordycepin induced MA-10 mouse Leydig tumor cell apoptosis through caspase-9 pathway (2009), Evid. Based. Complement Alternat. Med., 2009, 1-10.
[French 2009] French, C.J.; Spees, J.L.; Zaman, A.K.; Taatjes, D.J.; Sobel, B.E. The magnitude and temporal dependence of apoptosis early after myocardial ischemia with or without reperfusion (2009), FASEB J., 23, 1177-1185.
[Chen 2009c] Chen, N.; Gong, J.; Chen, X.; Meng, W.; Huang, Y.; Zhao, F.; Wang, L.; Zhou, Q. Caspases and inhibitor of apoptosis proteins in cutaneous and mucosal melanoma: expression profile and clinicopathologic significance (2009), Hum. Pathol., 40, 950-956.
[Jin 2009] Jin, D.; Ojcius, D.M.; Sun, D.; Dong, H.; Luo, Y.; Mao, Y.; Yan, J. Leptospira interrogans induces apoptosis in macrophages via caspase-8- and caspase-3-dependent pathways (2009), Infect. Immun., 77, 799-809.
[Albrecht 2009] Albrecht, E.A.; Sarma, J.V.; Ward, P.A. Activation by C5a of endothelial cell caspase 8 and cFLIP (2009), Inflamm. Res., 58, 30-37.
[Cardenas 2009] Cardenas, M.G.; Zotta, E.; Marder, M.; Roguin, L.P. In vitro induction of apoptosis and in vivo effects of a flavone nitroderivative in murine mammary adenocarcinoma cells (2009), Int. J. Cancer, 125, 222-228.
[Hu 2009] Hu, G.; Barnes, B.J. IRF-5 is a mediator of the death receptor-induced apoptotic signaling pathway (2009), J. Biol. Chem., 284, 2767-2777.
[Kadohara 2009] Kadohara, K.; Nagumo, M.; Asami, S.; Tsukumo, Y.; Sugimoto, H.; Igarashi, M.; Nagai, K.; Kataoka, T. Caspase-8 mediates mitochondrial release of pro-apoptotic proteins in a manner independent of its proteolytic activity in apoptosis induced by the protein synthesis inhibitor acetoxycycloheximide in human leukemia Jurkat cells (2009), J. Biol. Chem., 284, 5478-5487.
[Anathy 2009] Anathy, V.; Aesif, S.W.; Guala, A.S.; Havermans, M.; Reynaert, N.L.; Ho, Y.S.; Budd, R.C.; Janssen-Heininger, Y.M. Redox amplification of apoptosis by caspase-dependent cleavage of glutaredoxin 1 and S-glutathionylation of Fas (2009), J. Cell Biol., 184, 241-252.
[Alam 2009] Alam, M.M.; Mohammad, A.A.; Shuaib, U.; Wang, C.; Ghani, U.; Schwindt, B.; Todd, K.G.; Shuaib, A. Homocysteine reduces endothelial progenitor cells in stroke patients through apoptosis (2009), J. Cereb. Blood Flow Metab., 29, 157-165.
[An 2009] An, J.; Li, P.; Li, J.; Dietz, R.; Donath, S. ARC is a critical cardiomyocyte survival switch in doxorubicin cardiotoxicity (2009), J. Mol. Med., 87, 401-410.
[Delloye-Bourgeois 2009] Delloye-Bourgeois, C.; Brambilla, E.; Coissieux, M.M.; Guenebeaud, C.; Pedeux, R.; Firlej, V.; Cabon, F.; Brambilla, C.; Mehlen, P.; Bernet, A. Interference with netrin-1 and tumor cell death in non-small cell lung cancer (2009), J. Natl. Cancer Inst., 101, 237-247.
[Ho 2009] Ho, C.C.; Rideout, H.J.; Ribe, E.; Troy, C.M.; Dauer, W.T. The Parkinson disease protein leucine-rich repeat kinase 2 transduces death signals via Fas-associated protein with death domain and caspase-8 in a cellular model of neurodegeneration (2009), J. Neurosci., 29, 1011-1016.
[Chen 2009d] Chen, Y.W.; Lin, G.J.; Chia, W.T.; Lin, C.K.; Chuang, Y.P.; Sytwu, H.K. Triptolide exerts anti-tumor effect on oral cancer and KB cells in vitro and in vivo (2009), Oral Oncol., 45, 562-568.
[Kamimatsuse 2009] Kamimatsuse, A.; Matsuura, K.; Moriya, S.; Fukuba, I.; Yamaoka, H.; Fukuda, E.; Kamei, N.; Hiyama, K.; Sueda, T.; Hiyama, E. Detection of CpG island hypermethylation of caspase-8 in neuroblastoma using an oligonucleotide array (2009), Pediatr. Blood Cancer, 52, 777-783.
[Gajate 2009] Gajate, C.; Gonzalez-Camacho, F.; Mollinedo, F. Involvement of raft aggregates enriched in Fas/CD95 death-inducing signaling complex in the antileukemic action of edelfosine in Jurkat cells (2009), PLoS ONE, 4, e5044.
[Guerleyen 2009] Guerleyen, H.; Christiansen, H.; Tello, K.; Dudas, J.; Hermann, R.M.; Rave-Fraenk, M.; Hess, C.F.; Ramadori, G.; Saile, B. Irradiation leads to sensitization of hepatocytes to TNF-alpha-mediated apoptosis by upregulation of IkappaB expression (2009), Radiat. Environ. Biophys., 48, 85-94.
[Garcia 2009] Garcia, S.; Mera, A.; Gomez-Reino, J.J.; Conde, C. Poly(ADP-ribose) polymerase suppression protects rheumatoid synovial fibroblasts from Fas-induced apoptosis (2009), Rheumatology, 48, 483-489.
[Chattopadhyay 2010] Chattopadhyay, R.; Bhattacharyya, A.; Crowe, S.E. Dual regulation by apurinic/apyrimidinic endonuclease-1 inhibits gastric epithelial cell apoptosis during Helicobacter pylori infection (2010), Cancer Res., 70, 2799-2808.
[Esposti 2010] Esposti, D.D.; Domart, M.C.; Sebagh, M.; Harper, F.; Pierron, G.; Brenner, C.; Lemoine, A. Autophagy is induced by ischemic preconditioning in human livers formerly treated by chemotherapy to limit necrosis (2010), Autophagy, 6, 172-174.
[Ghavami 2010] Ghavami, S.; Mutawe, M.M.; Hauff, K.; Stelmack, G.L.; Schaafsma, D.; Sharma, P.; McNeill, K.D.; Hynes, T.S.; Kung, S.K.; Unruh, H.; Klonisch, T.; Hatch, G.M.; Los, M.; Halayko, A.J. Statin-triggered cell death in primary human lung mesenchymal cells involves p53-PUMA and release of Smac and Omi but not cytochrome c (2010), Biochim. Biophys. Acta, 1803, 452-467.
[Chauhan 2010] Chauhan, D.; Singh, A.V.; Ciccarelli, B.; Richardson, P.G.; Palladino, M.A.; Anderson, K.C. Combination of novel proteasome inhibitor NPI-0052 and lenalidomide trigger in vitro and in vivo synergistic cytotoxicity in multiple myeloma (2010), Blood, 115, 834-845.
[Grisendi 2010] Grisendi, G.; Bussolari, R.; Cafarelli, L.; Petak, I.; Rasini, V.; Veronesi, E.; De Santis, G.; Spano, C.; Tagliazzucchi, M.; Barti-Juhasz, H.; Scarabelli, L.; Bambi, F.; Frassoldati, A.; Rossi, G.; Casali, C.; Morandi, U.; Horwitz, E.M.; Paolucci, P.; Conte, P.; Dominici, M. Adipose-derived mesenchymal stem cells as stable source of tumor necrosis factor-related apoptosis-inducing ligand delivery for cancer therapy (2010), Cancer Res., 70, 3718-3729.
[Boehme 2010] Boehme, L.; Albrecht, M.; Riede, O.; Rudel, T. Chlamydia trachomatis-infected host cells resist dsRNA-induced apoptosis (2010), Cell. Microbiol., 12, 1340-1351.
[Eley 2010] Eley, H.L.; Russell, S.T.; Tisdale, M.J. Mechanism of activation of dsRNA-dependent protein kinase (PKR) in muscle atrophy (2010), Cell. Signal., 22, 783-790.
[Bai 2010a] Bai, J.; Meng, Z. Expression of caspase and apoptotic signal pathway induced by sulfur dioxide (2010), Environ. Mol. Mutagen., 51, 112-122.
[Cagnol 2010] Cagnol, S.; Chambard, J.C. ERK and cell death: mechanisms of ERK-induced cell death--apoptosis, autophagy and senescence (2010), FEBS J., 277, 2-21.
[Binet 2010] Binet, F.; Chiasson, S.; Girard, D. Arsenic trioxide induces endoplasmic reticulum stress-related events in neutrophils (2010), Int. Immunopharmacol., 10, 508-512.
[Darvas 2010] Darvas, K.; Rosenberger, S.; Brenner, D.; Fritsch, C.; Gmelin, N.; Krammer, P.H.; Roesl, F. Histone deacetylase inhibitor-induced sensitization to TNFalpha/TRAIL-mediated apoptosis in cervical carcinoma cells is dependent on HPV oncogene expression (2010), Int. J. Cancer, 127, 1384-1392.
[Gallego 2011] Gallego, B.; Kaluderovic, M.R.; Kommera, H.; Paschke, R.; Hey-Hawkins, E.; Remmerbach, T.W.; Kaluderovic, G.N.; Gomez-Ruiz, S. Cytotoxicity, apoptosis and study of the DNA-binding properties of bi- and tetranuclear gallium(III) complexes with heterocyclic thiolato ligands (2011), Invest. New Drugs, 29, 932-944.
[Couturier 2010] Couturier, J.; Morel, M.; Pontcharraud, R.; Gontier, V.; Fauconneau, B.; Paccalin, M.; Page, G. Interaction of double-stranded RNA-dependent protein kinase (PKR) with the death receptor signaling pathway in amyloid beta (Abeta)-treated cells and in APPSLPS1 knock-in mice (2010), J. Biol. Chem., 285, 1272-1282.
[Chang 2010b] Chang, S.H.; Bae, J.H.; Hong, D.P.; Choi, K.D.; Kim, S.C.; Her, E.; Kim, S.H.; Kang, C.D. Dryopteris crassirhizoma has anti-cancer effects through both extrinsic and intrinsic apoptotic pathways and G0/G1 phase arrest in human prostate cancer cells (2010), J. Ethnopharmacol., 130, 248-254.
[Chae 2010] Chae, S.S.; Yoo, C.B.; Jo, C.; Yun, S.M.; Jo, S.A.; Koh, Y.H. Caspases-2 and -8 are involved in the presenilin1/gamma-secretase-dependent cleavage of amyloid precursor protein after the induction of apoptosis (2010), J. Neurosci. Res., 88, 1926-1933.
[George 2010] George, J.; Banik, N.L.; Ray, S.K. Genistein induces receptor and mitochondrial pathways and increases apoptosis during BCL-2 knockdown in human malignant neuroblastoma SK-N-DZ cells (2010), J. Neurosci. Res., 88, 877-886.
[Calenic 2010] Calenic, B.; Yaegaki, K.; Murata, T.; Imai, T.; Aoyama, I.; Sato, T.; Ii, H. Oral malodorous compound triggers mitochondrial-dependent apoptosis and causes genomic DNA damage in human gingival epithelial cells (2010), J. Periodontal Res., 45, 31-37.
[Barry 2010] Barry, G.; Fragkoudis, R.; Ferguson, M.C.; Lulla, A.; Merits, A.; Kohl, A.; Fazakerley, J.K. Semliki Forest virus induced endoplasmic reticulum stress accelerates apoptotic death of mammalian cells (2010), J. Virol., 84, 7369-7377.
[Aguzzi 2010] Aguzzi, M.S.; Fortugno, P.; Giampietri, C.; Ragone, G.; Capogrossi, M.C.; Facchiano, A. Intracellular targets of RGDS peptide in melanoma cells (2010), Mol. Cancer, 9, 84.
[Bijangi-Vishehsaraei 2010] Bijangi-Vishehsaraei, K.; Saadatzadeh, M.R.; Huang, S.; Murphy, M.P.; Safa, A.R. 4-(4-Chloro-2-methylphenoxy)-N-hydroxybutanamide (CMH) targets mRNA of the c-FLIP variants and induces apoptosis in MCF-7 human breast cancer cells (2010), Mol. Cell. Biochem., 342, 133-142.
[Apolloni 2010] Apolloni, S.; Finocchi, P.; DAgnano, I.; Alloisio, S.; Nobile, M.; DAmbrosi, N.; Volonte, C. UDP exerts cytostatic and cytotoxic actions in human neuroblastoma SH-SY5Y cells over-expressing P2Y6 receptor (2010), Neurochem. Int., 56, 670-678.
[Barca 2010] Barca, O.; Carneiro, C.; Costoya, J.A.; Senaris, R.M.; Arce, V.M. Resistance of neonatal primary astrocytes against Fas-induced apoptosis depends on silencing of caspase 8 (2010), Neurosci. Lett., 479, 206-210.
[Aoyama 2010] Aoyama, M.; Kotani, J.; Usami, M. Butyrate and propionate induced activated or non-activated neutrophil apoptosis via HDAC inhibitor activity but without activating GPR-41/GPR-43 pathways (2010), Nutrition, 26, 653-661.
[Giotakis 2010] Giotakis, J.; Gomatos, I.P.; Alevizos, L.; Georgiou, A.N.; Leandros, E.; Konstadoulakis, M.M.; Manolopoulos, L. Bax, cytochrome c, and caspase-8 staining in parotid cancer patients: markers of susceptibility in radiotherapy? (2010), Otolaryngol. Head Neck Surg., 142, 605-611.
[Cho 2010] Cho, S.; Lee, J.H.; Cho, S.B.; Yoon, K.W.; Park, S.Y.; Lee, W.S.; Park, C.H.; Joo, Y.E.; Kim, H.S.; Choi, S.K.; Rew, J.S. Epigenetic methylation and expression of caspase 8 and survivin in hepatocellular carcinoma (2010), Pathol. Int., 60, 203-211.
[Ceron 2010] Ceron, J.M.; Contreras-Moreno, J.; Puertollano, E.; Cienfuegos, G.A.; Puertollano, M.A.; de Pablo, M.A. The antimicrobial peptide cecropin A induces caspase-independent cell death in human promyelocytic leukemia cells (2010), Peptides, 31, 1494-1503.
[Danelishvili 2010] Danelishvili, L.; Yamazaki, Y.; Selker, J.; Bermudez, L.E. Secreted Mycobacterium tuberculosis Rv3654c and Rv3655c proteins participate in the suppression of macrophage apoptosis (2010), PLoS ONE, 5, e10474.
[Chen 2010b] Chen, S.C.; Chen, C.H.; Tioh, Y.L.; Zhong, P.Y.; Lin, Y.S.; Chye, S.M. Para-phenylenediamine induced DNA damage and apoptosis through oxidative stress and enhanced caspase-8 and -9 activities in Mardin-Darby canine kidney cells (2010), Toxicol. In Vitro, 24, 1197-1202.
[Bertollo 2010] Bertollo, C.M.; Correa, C.R.; Gomes, D.A.; Souza-Fagundes, E.M.; Goes, A.M. Effect of radiation treatment on newly established human breast cancer cell lines MACL-1 and MGSO-3 (2010), Tumour Biol., 31, 189-197.
[van Raam 2012] van Raam, B.J.; Salvesen, G.S. Proliferative versus apoptotic functions of caspase-8 hetero or homo: the caspase-8 dimer controls cell fate (2012), Biochim. Biophys. Acta, 1824, 113-122.
[Kober 2011] Kober, A.M.; Legewie, S.; Pforr, C.; Fricker, N.; Eils, R.; Krammer, P.H.; Lavrik, I.N. Caspase-8 activity has an essential role in CD95/Fas-mediated MAPK activation (2011), Cell Death Dis., 2, e212.
[Wu 2011] Wu, Y.; Wang, D.; Wang, X.; Wang, Y.; Ren, F.; Chang, D.; Chang, Z.; Jia, B. Caspase 3 is activated through caspase 8 instead of caspase 9 during H2O2-induced apoptosis in HeLa cells (2011), Cell. Physiol. Biochem., 27, 539-546.
[Edelmann 2011] Edelmann, B.; Bertsch, U.; Tchikov, V.; Winoto-Morbach, S.; Perrotta, C.; Jakob, M.; Adam-Klages, S.; Kabelitz, D.; Schuetze, S. Caspase-8 and caspase-7 sequentially mediate proteolytic activation of acid sphingomyelinase in TNF-R1 receptosomes (2011), EMBO J., 30, 379-394.
[Guicciardi 2011] Guicciardi, M.E.; Mott, J.L.; Bronk, S.F.; Kurita, S.; Fingas, C.D.; Gores, G.J. Cellular inhibitor of apoptosis 1 (cIAP-1) degradation by caspase 8 during TNF-related apoptosis-inducing ligand (TRAIL)-induced apoptosis (2011), Exp. Cell Res., 317, 107-116.
[Akagi 2011] Akagi, T.; Shimizu, K.; Takahama, S.; Iwasaki, T.; Sakamaki, K.; Endo, Y.; Sawasaki, T. Caspase-8 cleavage of the interleukin-21 (IL-21) receptor is a negative feedback regulator of IL-21 signaling (2011), FEBS Lett., 585, 1835-1840.
[O'Donnell 2011] O'Donnell, M.A.; Perez-Jimenez, E.; Oberst, A.; Ng, A.; Massoumi, R.; Xavier, R.; Green, D.R.; Ting, A.T. Caspase 8 inhibits programmed necrosis by processing CYLD (2011), Nat. Cell Biol., 13, 1437-1442.
[Li 2012] Li, X.; Zhao, Y.; Zhang, Y.; Du, N.; Ren, H. Tumor necrosis factor alpha stimulates Her-2 cleavage by activated caspase-8 (2012), Cell. Physiol. Biochem., 30, 889-897.
[Zhang 2014] Zhang, D.; Wang, H.W.; Yao, C.L. Molecular and acute temperature stress response characterizations of caspase-8 gene in two mussels, Mytilus coruscus and Mytilus galloprovincialis (2014), Comp. Biochem. Physiol. B, 177-178, 10-20.
[Saavedra 2019] Saavedra, E.; Del Rosario, H.; Brouard, I.; Quintana, J.; Estevez, F. 6-Benzyloxy-4-bromo-2-hydroxychalcone is cytotoxic against human leukaemia cells and induces caspase-8- and reactive oxygen species-dependent apoptosis (2019), Chem. Biol. Interact., 298, 137-145 .
[Sun 2015] Sun, S.; Ge, X.; Zhu, J.; Zhang, W.; Zhang, Q. Molecular cloning, immunohistochemical localization, characterization and expression analysis of caspase-8 from the blunt snout bream (Megalobrama amblycephala) exposed to ammonia (2015), Fish Shellfish Immunol., 47, 645-654 .
[Wei 2015] Wei, X.; Li, Q.; Han, Z.; Lin, D.; Yu, P. Differences in caspase-8 and -9 activity and sperm motility in infertile males of Li nationality in China (2015), Int. J. Clin. Exp. Med., 8, 4721-4726 .
[Huang 2016] Huang, K.; Zhang, J.; ONeill, K.L.; Gurumurthy, C.B.; Quadros, R.M.; Tu, Y.; Luo, X. Cleavage by caspase 8 and mitochondrial membrane association activate the BH3-only protein Bid during TRAIL-induced apoptosis (2016), J. Biol. Chem., 291, 11843-11851 .